EC 1.8.1.12: trypanothione-disulfide reductase (BRENDA) (part 2 of 8)

Cunningham, M.L.; Fairlamb, A.H. Trypanothione reductase from Leishmania donovani. Purification, characterization and inhibition by trivalent antimonials (1995), Eur. J. Biochem., 230, 460-468.
Organisms: Leishmania donovani
Substrates and products: glutathionylspermidine disulfide + NADPH -> 2-glutathionylspermidine + NADP+; trypanothione disulfide + NADPH -> trypanothione + NADP+ (trypanothione is the oxidized form of N1,N8-bis-(glutathionyl)spermidine, the latter form a stable adduct with melarsen oxide)
Cofactors: FAD; NADPH
Activators (+): activity is highly dependent on ionic strength, optimum activity at 40 mM NaCl; activity is dependent on a redox-active cysteine at the active centre
Inhibitors (-): antimony chloride (assay containing 10% vol. methanol); melarsen-trypanothione disulfide adduct (i.e. adduct of p-(4,6-diamino-S-triazinyl-2-yl)aminophenyl arsenoxide with N1,N8-bis-(glutathionyl)spermidine); melarsen-trypanothione disulfide-adduct; NaCl (below 5% remaining activity at 1 M); potassium antimony tartrate (assay containing 10% vol. methanol); triostam (assay containing 10% vol. methanol)
Ki: 0.009 mM for melarsen-trypanothione disulfide-adduct
KM: 0.009 mM for NADPH; 0.036 mM for trypanothione disulfide; 0.115 mM for glutathionylspermidine disulfide
kcat: 179 s-1 for trypanothione disulfide
Specific activity: 0.2 µmol/min/mg (crude extract of wild-type cells); 2.1 µmol/min/mg (crude extract cells overexpressing the recombinant enzyme); 112.7 µmol/min/mg (purified enzyme)
Subunits: dimer (2 * 50900, SDS-PAGE)
Molecular weight: 50900 Da (2 * 50900, SDS-PAGE); 106000 Da (gel filtration)
pH optimum: 7.4 (additional 2 minor optima at pH 6.6 and pH 8.2)
pH range: 6.5-9
Cloning: cloned into expression vector and expressed in wild-type cells
Purification: recombinant overexpression of the enzyme from plasmid
Application: medicine (target for rational approach to design new anti-leishmanial chemotherapeutic agents)
Names used: TR

Borges, A.; Cunningham, M.L.; Tovar, J.; Fairlamb, A.H. Site-directed mutagenesis of the redox-active cysteines of Trypanosoma cruzi trypanothione reductase (1995), Eur. J. Biochem., 228, 745-752.
Organisms: Trypanosoma cruzi, Trypanosoma cruzi Silvio
Protein: Silvio strain [Trypanosoma cruzi, Trypanosoma cruzi Silvio]
Substrates and products: glutathionylspermidine disulfide + NADPH -> 2-glutathionylspermidine + NADP+ [Trypanosoma cruzi, Trypanosoma cruzi Silvio]; wild-type enzyme shows transhydrogenase activity between NADPH and thio-NADP+ [Trypanosoma cruzi, Trypanosoma cruzi Silvio]; recombinant mutants C53S, C53A, C58S: no activity with trypanothione disulfide and NADPH, but showing transhydrogenase activity between NADPH and thio-NADP+ [Trypanosoma cruzi, Trypanosoma cruzi Silvio]; NADPH + H+ + thio-NADP+ <=> NADP+ + thio-NADPH + H+ [Trypanosoma cruzi, Trypanosoma cruzi Silvio]; trypanothione disulfide + NADPH -> trypanothione + NADP+ [Trypanosoma cruzi, Trypanosoma cruzi Silvio]; trypanothione disulfide + thio-NADPH + H+ <=> trypanothione + thio-NADP+ [Trypanosoma cruzi]
Cofactors: beta-thio-NADPH [Trypanosoma cruzi]; FAD [Trypanosoma cruzi]; NADPH [Trypanosoma cruzi]
Activators (+): activity is dependent on a redox-active cysteine at the active centre [Trypanosoma cruzi]
KM: 0.004-0.015 mM for thio-NADP+ (recombinant mutants C53S, C53A, C58S) [Trypanosoma cruzi]; 0.007-0.014 mM for NADPH (recombinant mutants C53S, C53A, C58S) [Trypanosoma cruzi]; 0.017 mM for NADPH (recombinant wild-type) [Trypanosoma cruzi]; 0.024 mM for trypanothione disulfide (recombinant wild-type) [Trypanosoma cruzi]; 0.046 mM for glutathionylspermidine disulfide (recombinant wild-type) [Trypanosoma cruzi]
kcat: 0.19-0.47 s-1 for thio-NADPH (recombinant mutants C53S, C53A, C58S) [Trypanosoma cruzi]; 0.21-0.51 s-1 for NADPH (recombinant mutants C53S, C53A, C58S) [Trypanosoma cruzi]; 6.33 s-1 for NADPH (recombinant wild-type) [Trypanosoma cruzi]; 7.02 s-1 for thio-NADPH (recombinant wild-type) [Trypanosoma cruzi]; 85.4 s-1 for glutathionylspermidine disulfide (recombinant wild-type) [Trypanosoma cruzi]; 108 s-1 for trypanothione disulfide (recombinant wild-type) [Trypanosoma cruzi]
Specific activity: 0.18 µmol/min/mg (recombinant mutant C58S: transhydrogenase activity between NADPH and thio-NADP+) [Trypanosoma cruzi]; 0.21 µmol/min/mg (recombinant mutant C53A: transhydrogenase activity between NADPH and thio-NADP+) [Trypanosoma cruzi]; 0.44 µmol/min/mg (recombinant mutant C53S: transhydrogenase activity between NADPH and thio-NADP+) [Trypanosoma cruzi]; 6.49 µmol/min/mg (recombinant wild-type: transhydrogenase activity between NADPH and thio-NADP+) [Trypanosoma cruzi]; 143.2 µmol/min/mg (purified recombinant enzyme) [Trypanosoma cruzi]
Variants: C53A (site-directed mutagenesis, without catalytic active cysteine residue in the active center, no activity with trypanothione disulfide and NADPH, but showing transhydrogenase activity between NADPH and thio-NADP+) [Trypanosoma cruzi]; C53S (site-directed mutagenesis, without catalytic active cysteine residue in the active center, no activity with trypanothione disulfide and NADPH, but showing transhydrogenase activity between NADPH and thio-NADP+) [Trypanosoma cruzi]; C58S (site-directed mutagenesis, without catalytic active cysteine residue in the active center, no activity with trypanothione disulfide and NADPH, but showing transhydrogenase activity between NADPH and thio-NADP+) [Trypanosoma cruzi]
Temperature optimum: 25 °C (assay at) [Trypanosoma cruzi]
Cloning: overexpression of wild-type and mutants C53S, C53A, C58S in Escherichia coli [Trypanosoma cruzi]
Purification: recombinant wild-type and mutants C53S, C53A, C58S from Escherichia coli [Trypanosoma cruzi]
Names used: TR [Trypanosoma cruzi]

El-Waer, A.F.; Smith, K.; McKie, J.H.; Benson, T.; Fairlamb, A.H.; Douglas, K.T. The glutamyl binding site of trypanothione reductase from Crithidia fasciculata: enzyme kinetic properties of.gamma-glutamyl-modified substrate analogs (1993), Biochim. Biophys. Acta, 1203, 93-98.
Organisms: Crithidia fasciculata, Trypanosoma congolense
Reaction and mechanism: trypanothione + NADP+ = trypanothione disulfide + NADPH + H+ (neither the alpha-carboxy nor the alpha-amino function of the L-gamma-glutamyl group is essential for activity, can be replaced by uncharged benzyloxycarbonyl or tert-butyloxycarbonyl groups) [Crithidia fasciculata]; trypanothione + NADP+ = trypanothione disulfide + NADPH + H+ (substrate binding structure, structural model) [Trypanosoma congolense]
Natural substrates and products: trypanothione disulfide + NADPH -> trypanothione + NADP+ [Crithidia fasciculata, Trypanosoma congolense]
Substrates and products: 4-aminobutyryl-L-cysteinylglycyl-3-dimethylaminopropylamide disulfide + NADPH + H+ -> 2 N-(4-aminobutanoyl)-L-cysteinyl-N-[3-(dimethylamino)propyl]glycinamide + NADP+ (substrate analogue) [Crithidia fasciculata]; L-beta-aspartyl-L-cysteinylglycyl-3-dimethylaminopropylamide disulfide + NADPH + H+ -> 2 L-beta-aspartyl-L-cysteinyl-N-[3-(dimethylamino)propyl]glycinamide + NADP+ (substrate analogue) [Crithidia fasciculata]; L-cysteinylglycyl-3-dimethylaminopropylamide disulfide + NADPH + H+ -> 2 L-cysteinyl-N-[3-(dimethylamino)propyl]glycinamide + NADP+ (substrate analogue) [Crithidia fasciculata]; L-gamma-glutamyl-L-cysteinylglycyl-3-dimethylaminopropylamide disulfide + NADPH + H+ -> 2 L-gamma-glutamyl-L-cysteinyl-N-[3-(dimethylamino)propyl]glycinamide + NADP+ (substrate analogue) [Crithidia fasciculata]; glutaryl-L-cysteinylglycyl-3-methylaminopropylamide disulfide is no substrate [Crithidia fasciculata]; N-benzyloxycarbonyl-L-cysteinylglycyl-3-dimethylaminopropylamide disulfide + NADPH + H+ -> 2 N-[(benzyloxy)carbonyl]-L-cysteinyl-N-[3-(dimethylamino)propyl]glycinamide + NADP+ (substrate analogue) [Crithidia fasciculata]; tert-butyloxycarbonyl-L-cysteinylglycyl-3-dimethylaminopropylamide disulfide + NADPH + H+ -> 2 N-(tert-butoxycarbonyl)-L-cysteinyl-N-[3-(dimethylamino)propyl]glycinamide + NADP+ (substrate analogue) [Crithidia fasciculata]
Cofactors: FAD [Crithidia fasciculata, Trypanosoma congolense]; NADPH [Crithidia fasciculata, Trypanosoma congolense]
Activators (+): activity is dependent on a redox-active cysteine at the active centre [Crithidia fasciculata, Trypanosoma congolense]
KM: 0.052 mM for N-benzyloxycarbonyl-L-cysteinylglycyl-3-dimethylaminopropylamide disulfide [Crithidia fasciculata]; 0.225 mM for L-gamma-glutamyl-L-cysteinylglycyl-3-dimethylaminopropylamide disulfide [Crithidia fasciculata]; 0.251 mM for tert-butyloxycarbonyl-L-cysteinylglycyl-3-dimethylaminopropylamide disulfide [Crithidia fasciculata]; 0.448 mM for 4-aminobutyryl-L-cysteinylglycyl-3-dimethylaminopropylamide disulfide [Crithidia fasciculata]; 0.693 mM for L-beta-aspartyl-L-cysteinylglycyl-3-dimethylaminopropylamide disulfide [Crithidia fasciculata]; 0.968 mM for L-cysteinylglycyl-3-dimethylaminopropylamide disulfide [Crithidia fasciculata]
kcat: 21.8 s-1 for 4-aminobutyryl-L-cysteinylglycyl-3-dimethylaminopropylamide disulfide [Crithidia fasciculata]; 53.2 s-1 for L-cysteinylglycyl-3-dimethylaminopropylamide disulfide [Crithidia fasciculata]; 61.3 s-1 for L-beta-aspartyl-L-cysteinylglycyl-3-dimethylaminopropylamide disulfide [Crithidia fasciculata]; 101 s-1 for tert-butyloxycarbonyl-L-cysteinylglycyl-3-dimethylaminopropylamide disulfide [Crithidia fasciculata]; 109 s-1 for N-benzyloxycarbonyl-L-cysteinylglycyl-3-dimethylaminopropylamide disulfide [Crithidia fasciculata]; 818 s-1 for L-gamma-glutamyl-L-cysteinylglycyl-3-dimethylaminopropylamide disulfide [Crithidia fasciculata]
Names used: TR [Crithidia fasciculata, Trypanosoma congolense]

Salmon-Chemin, L.; Buisine, E.; Yardley, V.; Kohler, S.; Debreu, M.A.; Landry, V.; Sergheraert, C.; Croft, S.L.; Krauth-Siegel, R.L.; Davioud-Charvet, E. 2- And 3-substituted 1,4-naphthoquinone derivatives as subversive substrates of trypanothione reductase and lipoamide dehydrogenase from Trypanosoma cruzi: Synthesis and correlation between redox cycling activities and in vitro cytotoxicity (2001), J. Med. Chem., 44, 548-565.
Organisms: Leishmania donovani, Leishmania infantum, Trypanosoma brucei, Trypanosoma cruzi
Protein: TPR (P28593) [Trypanosoma cruzi]
Reaction and mechanism: trypanothione + NADP+ = trypanothione disulfide + NADPH + H+ (molecular modeling of inhibitor binding using X-ray data) [Trypanosoma cruzi]
Natural substrates and products: trypanothione disulfide + NADPH -> trypanothione + NADP+ [Trypanosoma brucei, Leishmania donovani, Leishmania infantum, Trypanosoma cruzi]
Substrates and products: glutathionylspermidine disulfide + NADPH -> 2-glutathionylspermidine + NADP+ [Leishmania donovani, Trypanosoma cruzi]; serve as subversive substrates in redox cycling activity: 3,3'-[polyaminobis(carbonylalkyl)]bis(1,4-naphthoquinone) derivatives, inhibitory and substrate activity depending on spacer length [Trypanosoma cruzi]
Cofactors: FAD [Trypanosoma brucei, Leishmania donovani, Leishmania infantum, Trypanosoma cruzi]; NADPH [Trypanosoma brucei, Leishmania donovani, Leishmania infantum, Trypanosoma cruzi]
Activators (+): activity is dependent on a redox-active cysteine at the active centre [Trypanosoma brucei, Leishmania donovani, Trypanosoma cruzi]
Inhibitors (-): 3,3'-[polyaminobis(carbonylalkyl)]bis(1,4-naphthoquinone) derivatives [Trypanosoma cruzi]; juglone [Leishmania donovani, Trypanosoma brucei, Trypanosoma cruzi]; juglone derivatives [Leishmania donovani, Trypanosoma brucei, Trypanosoma cruzi]; menadione [Trypanosoma cruzi]; menadione derivatives [Leishmania donovani, Leishmania infantum, Trypanosoma brucei, Trypanosoma cruzi]; Plumbagin [Trypanosoma brucei, Trypanosoma cruzi]; plumbagin derivatives [Leishmania donovani, Leishmania infantum, Trypanosoma brucei, Trypanosoma cruzi]
Application: medicine [Trypanosoma brucei]; medicine (good target for structure/function studies and trypanicidal inhibitor design) [Trypanosoma cruzi]; medicine (potential target for drug design against trypanosomiasis) [Trypanosoma cruzi]; medicine (target for rational approach to design new anti-leishmanial chemotherapeutic agents) [Leishmania donovani]
Names used: TR [Leishmania donovani, Trypanosoma cruzi]

Bonse, S.; Richards, J.M.; Ross, S.A.; Lowe, G.; Krauth-Siegel, R.L. (2,2':6',2''-Terpyridine)platinum(II) complexes are irreversible inhibitors of Trypanosoma cruzi trypanothione reductase but not of human glutathione reductase (2000), J. Med. Chem., 43, 4812-4821.
Organisms: Trypanosoma cruzi
Substrates and products: trypanothione disulfide + NADPH -> trypanothione + NADP+
Cofactors: FAD; NADPH
Activators (+): activity is dependent on a redox-active cysteine at the active centre
Inhibitors (-): (4'-chloro-2,2':6',2''-terpyridine)platinum(II) ammine complex (irreversible, altering specifically the Cys52 residue in the active center, increased oxidase activity); (4-picoline) (4'-p-bromophenyl-2,2':6',2''-terpyridine)platinum(II) complex (irreversible, altering specifically the Cys52 residue in the active center, increased oxidase activity)
Names used: TR

Bonse, S.; Santelli-Rouvier, C.; Barbe, J.; Krauth-Siegel, R.L. Inhibition of Trypanosoma cruzi trypanothione reductase by acridines: kinetic studies and structure-activity relationships (1999), J. Med. Chem., 42, 5448-5454.
Organisms: Trypanosoma cruzi
Reaction and mechanism: trypanothione + NADP+ = trypanothione disulfide + NADPH + H+ (mechanistic reaction scheme, structure-function relation)
Substrates and products: trypanothione disulfide + NADPH -> trypanothione + NADP+
Cofactors: FAD; NADPH
Activators (+): activity is dependent on a redox-active cysteine at the active centre
Inhibitors (-): 6-chlorotacrine (competitive inhibition); 9-Amino-1,2,3,4-tetrahydroacridine (i.e. tacrine, competitive inhibition); 9-aminoacridine derivatives (competitive inhibition); 9-thioacridine derivatives (mixed-type inhibition); Mepacrine (i.e. quinacrine, competitive inhibition)
Ki: 0.007-0.043 mM for 9-aminoacridine derivatives; 0.019 mM for Mepacrine; 0.021-0.037 mM for 9-thioacridine derivatives; 0.08 mM for 6-chlorotacrine; 0.14 mM for 9-Amino-1,2,3,4-tetrahydroacridine
Temperature optimum: 25 °C (assay at)
Application: medicine (potential target for drug design against trypanosomiasis)
Names used: TR

Tovar, J.; Wilkinson, S.; Mottram, J.C.; Fairlamb, A.H. Evidence that trypanothione reductase is an essential enzyme in Leishmania by targeted replacement of the tryA gene locus (1998), Mol. Microbiol., 29, 653-660.
Organisms: Leishmania donovani
Substrates and products: trypanothione disulfide + NADPH -> trypanothione + NADP+
Cofactors: FAD; NADPH
Activators (+): activity is dependent on a redox-active cysteine at the active centre
Specific activity: several replacement clones; 0.362 µmol/min/mg
Cloning: replacement clones of tyrA, cloning of replacement vector, several genotypes
Names used: TR

Fournet, A.; Inchausti, A.; Yaluff, G.; Royas De Arias, A.; Guinaudeau, H.; Bruneton, J.; Breidenbach, M.A.; Karplus, P.A.; Faerman, C.H. Trypanocidal bisbenzylisoquinoline alkaloids are inhibitors of trypanothione reductase (1998), J. Enzyme Inhib., 13, 1-9.
Organisms: Trypanosoma cruzi
Substrates and products: trypanothione disulfide + NADPH -> trypanothione + NADP+
Cofactors: FAD; NADPH
Inhibitors (-): bisbenzylisoquinoline alkaloids (e.g. cepharanthine, (-)curine, daphnoline, antioquine, limacine, cycleanine); cepharanthine; cycleanine
Ki: 0.0076 mM for cepharanthine; 0.194 mM for cycleanine
KM: 0.05 mM for trypanothione disulfide (with cepharanthine); 0.099 mM for trypanothione disulfide (with cycleanine)
Application: medicine (target enzyme for chemotherapy against Chagas' disease)

Bonnet, B.; Soullez, D.; Davioud-Charvet, E.; Landry, V.; Horvath, D.; Sergheraert, C. New spermine and spermidine derivatives as potent inhibitors of Trypanosoma cruzi trypanothione reductase (1997), Bioorg. Med. Chem., 5, 1249-1256.
Organisms: Trypanosoma cruzi
Cofactors: FAD; NADPH
Inhibitors (-): clomipramine; phenothiazines; spermidine derivatives (derivatives of 2-amino-diphenylsulfide + phenothiazine); spermine derivatives (derivatives of 2-amino-diphenylsulfide + phenothiazine)
Ki: derivatives of 2-amino-diphenylsulfide + phenothiazine; 0.01 mM for phenothiazines
pH optimum: 7.25 (assay at)
Temperature optimum: 21 °C (assay at)

Hamilton, C.J.; Saravanamuthu, A.; Fairlamb, A.H.; Eggleston, I.M. Benzofuranyl 3,5-bis-polyamine derivatives as time-dependent inhibitors of trypanothione reductase (2003), Bioorg. Med. Chem., 11, 3683-3693.
Organisms: Trypanosoma cruzi
Natural substrates and products: enzyme is required for maintaining the reducing intracellular environment; trypanothione disulfide + NADPH -> trypanothione + NADP+
Cofactors: enzyme is a flavoprotein; NADPH (dependent on)
Inhibitors (-): bis(tetrahydrocinnamoyl)spermine (i.e. kukoamine A); lunarine (Lunaria derived alkaloid with a unusual 3-oxohexahydrodibenzofuranyl tricyclic scaffold, competitive, reversible formation of a covalent adduct between Cys53 and one of the alpha,beta-unsaturated amide groups of lunarine, mechanism, enzyme needs to be in reduced state); N-(3-dimethylamino-propyl)-O-[(E)-3-(3-[(E)-3-[N-(3-dimethylamino-propyl)aminooxy]-propenyl]-benzofuran-5-yl)-allyl]-hydroxylamine (benzofuranyl-based acyclic bis-polyamine analogue of lunarine with a planar bicyclic benzofuranyl scaffold, inhibition mechanism); N-[3-(4-amino-butylamino)-propyl]-O-[(E)-3-[3-((E)-3-[N-[3-(4-amino-butylamino)-propyl]aminooxy]-propenyl)-benzofuran-5-yl]-allyl]-hydroxylamine (benzofuranyl-based acyclic bis-polyamine analogue of lunarine with a planar bicyclic benzofuranyl scaffold, inhibition mechanism); N-[3-(4-methyl-piperazin-1-yl)-propyl]-O-[(E)-3-[3-((E)-3-[N-[3-(4-methyl-piperazin-1-yl)-propyl]aminooxy]-propenyl)-benzofuran-5-yl]-allyl]-hydroxylamine (benzofuranyl-based acyclic bis-polyamine analogue of lunarine with a planar bicyclic benzofuranyl scaffold, inhibition mechanism)
Ki: inhibition kinetics
Names used: trypanothione reductase; TryR

Tamayo, E.M.; Iturbe, A.; Hernandez, E.; Hurtado, G.; de Lourdes Gutierrez, X.M.; Rosales, J.L.; Woolery, M.; Ondarza, R.N. Trypanothione reductase from the human parasite Entamoeba histolytica: a new drug target (2005), Biotechnol. Appl. Biochem., 41, 105-115.
Organisms: Entamoeba histolytica
Protein: Q8MZR8 (putative, fragment; human parasite, strain HK9)
Reaction and mechanism: trypanothione + NADP+ = trypanothione disulfide + NADPH + H+ (reducing catalytic site CVNVGC)
Natural substrates and products: trypanothione disulfide + NADPH -> trypanothione + NADP+
Cofactors: FAD (2 molecules per enzyme dimer); NADPH (dependent on)
Source tissue: trophozoite; trypanosomoid form
pH optimum: 7.5 (assay at)
Temperature optimum: 25 °C (assay at)
Cloning: gene EHTR, DNA and amino acid sequence determination and analysis, phylogenetic analysis
Application: pharmacology (enzyme is a drug target)
Names used: TR; trypanothione reductase

Saravanamuthu, A.; Vickers, T.J.; Bond, C.S.; Peterson, M.R.; Hunter, W.N.; Fairlamb, A.H. Two interacting binding sites for quinacrine derivatives in the active site of trypanothione reductase: a template for drug design (2004), J. Biol. Chem., 279, 29493-29500.
Organisms: no activity in Homo sapiens, Trypanosoma cruzi
Natural substrates and products: trypanothione disulfide + NADPH -> trypanothione + NADP+ (kex enzyme in the tryanothione-based redox metabolism of pathogenic trypanosomes) [Trypanosoma cruzi]
Substrates and products: trypanothione disulfide + NADPH -> trypanothione + NADP+ [Trypanosoma cruzi]
Cofactors: enzyme is a flavoprotein [Trypanosoma cruzi]; NADPH [Trypanosoma cruzi]
Inhibitors (-): MelT (adduct of melarsen oxide with dihydrotrypanothione) [Trypanosoma cruzi]; Quinacrine (competitive) [Trypanosoma cruzi]; quinacrine mustard (enzyme and inhibitor first forms a reversible complex, then irreversible inactivation of NADPH-reduced and oxidized enzyme occurs, enzyme contains 2 interacting binding sites in the active site for the inhibitors, 2 inhibitor molecules per enzyme monomer are bound, addition of 2-mercaptoethanol prevents inactivation up to 25 mM, clomipramine strongly protects th enzyme from inactivation) [Trypanosoma cruzi]
Ki: inhibition kinetics [Trypanosoma cruzi]; 0.012 mM for MelT (pH 7.5, 27°C) [Trypanosoma cruzi]
Subunits: dimer [Trypanosoma cruzi]
pH optimum: 7.5 (assay at) [Trypanosoma cruzi]
Temperature optimum: 27 °C (assay at) [Trypanosoma cruzi]
Crystal structure: purified recombinant enzyme, reduced by NADPH, inactivated by binding of quinacrine mustard, 13 mg/ml enzyme-inhibitor complex in Na+ malate, pH 6.0, with precipitant 20% w/v PEG 8000, X-ray diffraction structure determination and analysis at 2.7 A resolution [Trypanosoma cruzi]
Application: pharmacology (enzyme is a target for selective drug design) [Trypanosoma cruzi]
Names used: trypanothione reductase [Trypanosoma cruzi]; TryR [Trypanosoma cruzi]

Castro-Pinto, D.B.; Echevarria, A.; Genestra, M.S.; Cysne-Finkelstein, L.; Leon, L.L. Trypanothione reductase activity is prominent in metacyclic promastigotes and axenic amastigotes of Leishmania amazonesis. Evaluation of its potential as a therapeutic target (2004), J. Enzyme Inhib. Med. Chem., 19, 57-63.
Organisms: Leishmania amazonensis
Protein: isolated from infected mice
Natural substrates and products: enzyme is associated with infective capacity of the parasite; trypanothione disulfide + NADPH -> trypanothione + NADP+
Cofactors: NADPH
Localisation: soluble
Source tissue: amastigote (axenic, high expression level); parasites are cultured in macrophage cell line J774-G8; promastigote (infective metacyclic: high expression level, low activity and expression in non-infective promastigotes)
pH optimum: 7.5 (assay at)
Purification: partial, cell fractionation
Application: medicine (enzyme is a therapeutic target)
Names used: TR; trypanothione reductase

Inhoff, O.; Richards, J.M.; Briet, J.W.; Lowe, G.; Krauth-Siegel, R.L. Coupling of a competitive and an irreversible ligand generates mixed type inhibitors of Trypanosoma cruzi trypanothione reductase (2002), J. Med. Chem., 45, 4524-4530.
Organisms: Trypanosoma cruzi
Natural substrates and products: enzyme is required for maintaining the reducing intracellular redox equilibrium, trypanosomes lacking the enzyme are avirulent and show increased sensitivity to oxidative stress; trypanothione disulfide + NADPH -> trypanothione + NADP+ (highly specific for)
Substrates and products: trypanothione disulfide + NADPH -> trypanothione + NADP+ (i.e. bisglutathionylspermidine)
Cofactors: enzyme is a flavoprotein; NADPH
Inhibitors (-): 2-methoxy-6-chloro-9-aminoacridine/2-hydroxyethanethiolate (2,2':6',2''-terpyridine)platinum(II) complex (4 chimeric compound variants, competitive and irreversible inhibition, probably Cys52 of the enzyme is specifically modified, 4'-substituted (terpyridine)platinum(II) containing complexes do not inhibit irreversibly)
pH optimum: 7.5 (assay at)
Temperature optimum: 25 °C (assay at)
Names used: TR; trypanothione reductase

Mittal, M.K.; Misra, S.; Owais, M.; Goyal, N. Expression, purification, and characterization of Leishmania donovani trypanothione reductase in Escherichia coli (2005), Protein Expr. Purif., 40, 279-286.
Organisms: Leishmania donovani, Leishmania donovani Dd8
Protein: tr (Q95PT6) [Leishmania donovani, Leishmania donovani Dd8]
Natural substrates and products: phylogenetic relationship [Leishmania donovani, Leishmania donovani Dd8]; trypanothione disulfide + NADPH -> trypanothione + NADP+ [Leishmania donovani, Leishmania donovani Dd8]
Substrates and products: no activity with oxidized glutathione of the recombinant enzyme [Leishmania donovani, Leishmania donovani Dd8]
Cofactors: FAD (amino acid sequence of the binding site) [Leishmania donovani]; NADPH (amino acid sequence of the binding site) [Leishmania donovani]
Inhibitors (-): Melarsen oxide (over 95% inhibition at 0.05 mM) [Leishmania donovani]; no inhibition by melarsoprol [Leishmania donovani]; nifurtimox [Leishmania donovani]; nitrofurazone [Leishmania donovani]
KM: kinetic mechanism [Leishmania donovani]; 0.02 mM for NADPH (pH 7.8, 25°C, recombinant enzyme) [Leishmania donovani]; 0.05 mM for trypanothione disulfide (pH 7.8, 25°C, recombinant enzyme) [Leishmania donovani]
kcat: 18.18 s-1 for trypanothione disulfide (pH 7.8, 25°C, recombinant enzyme) [Leishmania donovani]
Specific activity: 12.53 µmol/min/mg (purified recombinant enzyme) [Leishmania donovani]
Subunits: dimer (2 * 54668, recombinant enzyme, mass spectrometry and SDS-PAGE) [Leishmania donovani]; amino acid sequence of the active site [Leishmania donovani]
Molecular weight: 54668 Da (2 * 54668, recombinant enzyme, mass spectrometry and SDS-PAGE) [Leishmania donovani]; 110000 Da (recombinant enzyme, native PAGE) [Leishmania donovani]
pH optimum: 7.8 (assay at) [Leishmania donovani]
Temperature optimum: 25 °C (assay at) [Leishmania donovani]
Cloning: DNA and amino acid sequence determination and analysis, overexpression in Escherichia coli strain BL21(DE3) as soluble glutathione-S-transferase fusion protein [Leishmania donovani]
Purification: recombinant soluble glutathione-S-transferase fusion protein from Escherichia coli strain BL21(DE3) to homogeneity, 20fold [Leishmania donovani]
Application: medicine (enzyme is a target for development of antileishmanial drugs) [Leishmania donovani]
Names used: TR [Leishmania donovani]; trypanothione reductase [Leishmania donovani]

Dixon, M.J.; Maurer, R.I.; Biggi, C.; Oyarzabal, J.; Essex, J.W.; Bradley, M. Mechanism and structure-activity relationships of norspermidine-based peptidic inhibitors of trypanothione reductase (2005), Bioorg. Med. Chem., 13, 4513-4526.
Organisms: Trypanosoma cruzi
Substrates and products: trypanothione disulfide + NADPH -> trypanothione + NADP+
Cofactors: NADPH
Inhibitors (-): N1,N9-bis-(L-arginyl(2,2,5,7,8-pentamethylchroman-6-sulfonamide))-norspermidine (non-competitive inhibitor); N1,N9-bis-(L-tryptophanyl)-norspermidine (competitive inhibitor); N1,N9-bis-(L-tryptophanyl-L-arginyl(2,2,5,7,8-pentamethylchroman-6-sulfonamide))-norspermidine (non-competitive inhibitor); N1,N9-bis-(L-tryptophanyl-L-arginyl)-norspermidine (non-competitive inhibitor); N1-L-arginyl(2,2,5,7,8-pentamethylchroman-6-sulfonamide)-N9-acetyl-norspermidine; N1-L-arginyl(2,2,5,7,8-pentamethylchroman-6-sulfonamide)-N9-hexanoyl-norspermidine; N1-L-arginyl(2,2,5,7,8-pentamethylchroman-6-sulfonamide)-N9-L-arginyl-norspermidine (non-competitive inhibitor); N1-L-arginyl(2,2,5,7,8-pentamethylchroman-6-sulfonamide)-norspermidine; N1-L-arginyl-N9-acetyl-norspermidine; N1-L-arginyl-N9-hexanoyl-norspermidine; N1-L-arginyl-norspermidine; N1-L-tryptophanyl-L-arginyl(2,2,5,7,8-pentamethylchroman-6-sulfonamide)-N9-acetyl-norspermidine; N1-L-tryptophanyl-L-arginyl(2,2,5,7,8-pentamethylchroman-6-sulfonamide)-N9-hexanoyl-norspermidine; N1-L-tryptophanyl-L-arginyl(2,2,5,7,8-pentamethylchroman-6-sulfonamide)-norspermidine; N1-L-tryptophanyl-L-arginyl-N9-acetyl-norspermidine; N1-L-tryptophanyl-L-arginyl-N9-hexanoyl-norspermidine; N1-L-tryptophanyl-L-arginyl-N9-L-tryptophanyl-L-arginyl(2,2,5,7,8-pentamethylchroman-6-sulfonamide)-norspermidine (non-competitive inhibitor); N1-L-tryptophanyl-L-arginyl-norspermidine; N1-L-tryptophanyl-N9-acetyl-norspermidine; N1-L-tryptophanyl-N9-hexanoyl-norspermidine; N1-L-tryptophanyl-norspermidine
Ki: 0.00016 mM for N1,N9-bis-(L-tryptophanyl-L-arginyl(2,2,5,7,8-pentamethylchroman-6-sulfonamide))-norspermidine; 0.00022 mM for N1-L-tryptophanyl-L-arginyl-N9-L-tryptophanyl-L-arginyl(2,2,5,7,8-pentamethylchroman-6-sulfonamide)-norspermidine; 0.003 mM for N1,N9-bis-(L-arginyl(2,2,5,7,8-pentamethylchroman-6-sulfonamide))-norspermidine; 0.006 mM for N1-L-tryptophanyl-L-arginyl(2,2,5,7,8-pentamethylchroman-6-sulfonamide)-N9-hexanoyl-norspermidine; 0.007 mM for N1-L-arginyl(2,2,5,7,8-pentamethylchroman-6-sulfonamide)-N9-hexanoyl-norspermidine; 0.009 mM for N1-L-tryptophanyl-L-arginyl(2,2,5,7,8-pentamethylchroman-6-sulfonamide)-norspermidine; 0.011 mM for N1-L-arginyl(2,2,5,7,8-pentamethylchroman-6-sulfonamide)-N9-L-arginyl-norspermidine; 0.012 mM for N1-L-tryptophanyl-L-arginyl(2,2,5,7,8-pentamethylchroman-6-sulfonamide)-N9-acetyl-norspermidine; 0.014 mM for N1,N9-bis-(L-tryptophanyl-L-arginyl)-norspermidine; 0.019 mM for N1,N9-bis-(L-tryptophanyl)-norspermidine; 0.024 mM for N1-L-tryptophanyl-L-arginyl-N9-hexanoyl-norspermidine; 0.069 mM for N1-L-arginyl(2,2,5,7,8-pentamethylchroman-6-sulfonamide)-N9-acetyl-norspermidine; 0.069 mM for N1-L-tryptophanyl-L-arginyl-N9-acetyl-norspermidine; 0.083 mM for N1-L-tryptophanyl-L-arginyl-norspermidine; 0.1 mM for N1-L-tryptophanyl-norspermidine; 0.1 mM for N1-L-tryptophanyl-N9-acetyl-norspermidine; 0.1 mM for N1-L-tryptophanyl-N9-hexanoyl-norspermidine; 0.1 mM for N1-L-arginyl-norspermidine; 0.1 mM for N1-L-arginyl-N9-acetyl-norspermidine; 0.1 mM for N1-L-arginyl-N9-hexanoyl-norspermidine; 0.131 mM for N1-L-arginyl(2,2,5,7,8-pentamethylchroman-6-sulfonamide)-norspermidine
Molecular weight: 103000 Da (gel filtration)
Names used: TR; trypanothione reductase

Hamilton, C.J.; Saravanamuthu, A.; Poupat, C.; Fairlamb, A.H.; Eggleston, I.M. Time-dependent inhibitors of trypanothione reductase: analogues of the spermidine alkaloid lunarine and related natural products (2006), Bioorg. Med. Chem., 14, 2266-2278.
Organisms: Lunaria biennis
Substrates and products: trypanothione disulfide + NADPH -> trypanothione + NADP+
Cofactors: NADPH
Inhibitors (-): (+/-)-10,11-dihydrolunarine (0.1 mM); cis-3-(1,3-dioxolan-2-yl)-8-bromo-9b-(trans-acrylic acid)-1,2,3,4,4a,9b-hexahydrodibenzofuran (0.1 mM); cis-3-oxo-8,9b-bis-(trans-N-(acrylamidospermidyl))-1,2,3,4,4a,9b-hexahydrodibenzofuran (IC50: 0.029 mM); cis-3-oxo-8,9b-bis-(trans-N3-(dimethylamino)propylacrylamido)-1,2,3,4,4a,9b-hexahydrodibenzofuran (0.1 mM); cis-3-oxo-8-trans-(N-acrylamidospermidyl)-9b-trans-ethylacrylyl-1,2,3,4,4a,9b-hexahydrodibenzofuran (IC50: 0.056 mM); cis-3-oxo-8-trans-(N1-acrylamidospermidyl)-9b-trans-ethylacrylyl-1,2,3,4,4a,9b-hexahydrodibenzofuran; lunarine (IC50: 0.065 mM); lunarinol (0.1 mM); no inhibition by 0.1 mM cis-3-(1,3-dioxolan-2-yl)-8,9b-bis-(trans-ethyl-acrylyl)-1,2,3,4,4a,9b-hexahydrodibenzofuran; numismine (0.1 mM); tetrahydrolunarine (0.1 mM); tetrahydrolunarinol (0.1 mM)
Ki: 0.049 mM for cis-3-oxo-8-trans-(N1-acrylamidospermidyl)-9b-trans-ethylacrylyl-1,2,3,4,4a,9b-hexahydrodibenzofuran; 0.059 mM for cis-3-oxo-8,9b-bis-(trans-N1-(acrylamidospermidyl))-1,2,3,4,4a,9b-hexahydrodibenzofuran; 0.079 mM for (+/-)-10,11-dihydrolunarine; 0.093 mM for cis-3-oxo-8,9b-bis-(trans-N3-(dimethylamino)propylacrylamido)-1,2,3,4,4a,9b-hexahydrodibenzofuran; 0.096 mM for tetrahydrolunarine; 0.101 mM for cis-3-(1,3-dioxolan-2-yl)-8-bromo-9b-(trans-acrylic acid)-1,2,3,4,4a,9b-hexahydrodibenzofuran; 0.16 mM for numismine; 0.218 mM for tetrahydrolunarinol; 0.304 mM for lunarine; 0.47 mM for lunarinol
IC50: 0.029 mM for cis-3-oxo-8,9b-bis-(trans-N-(acrylamidospermidyl))-1,2,3,4,4a,9b-hexahydrodibenzofuran (IC50: 0.029 mM); 0.056 mM for cis-3-oxo-8-trans-(N-acrylamidospermidyl)-9b-trans-ethylacrylyl-1,2,3,4,4a,9b-hexahydrodibenzofuran (IC50: 0.056 mM); 0.065 mM for lunarine (IC50: 0.065 mM)
Names used: EC 1.6.4.8 (formerly); trypanothione reductase; TryR

Holloway, G.A.; Baell, J.B.; Fairlamb, A.H.; Novello, P.M.; Parisot, J.P.; Richardson, J.; Watson, K.G.; Street, I.P. Discovery of 2-iminobenzimidazoles as a new class of trypanothione reductase inhibitor by high-throughput screening (2006), Bioorg. Med. Chem. Lett., 17, 1422-1427.
Organisms: Trypanosoma brucei, Trypanosoma brucei rhodesiense
Protein: Trypanosoma brucei rhodesiense [Trypanosoma brucei]
Substrates and products: trypanothione + NADP+ -> trypanothione disulfide + NADPH + H+ (high-throughput screening campaign of a library of 100000 lead-like compounds identified 2-iminobenzimidazoles as a novel class of trypanothione reductase inhibitors) [Trypanosoma brucei rhodesiense]; trypanothione disulfide + NADPH -> trypanothione + NADP+ [Trypanosoma brucei]
Cofactors: NADPH [Trypanosoma brucei]
Inhibitors (-): 1,1'-[ethane-1,2-diylbis(oxyethane-2,1-diyl)]bis(3-benzyl-1,3-dihydro-2H-benzimidazol-2-imine) [Trypanosoma brucei rhodesiense]; 1,1'-[methanediylbis(oxyethane-2,1-diyl)]bis(3-methyl-1,3-dihydro-2H-benzimidazol-2-imine) (IC50: 0.1 mM) [Trypanosoma brucei]; 1,1'-[methanediylbis(oxyethane-2,1-diyl)]bis(3-phenyl-1,3-dihydro-2H-benzimidazol-2-imine) (IC50: 0.004 mM) [Trypanosoma brucei]; 1-(1-methylpiperidin-3-yl)-3-(2-phenoxyethyl)-1,3-dihydro-2H-benzimidazol-2-imine (IC50: 0.1 mM) [Trypanosoma brucei]; 1-(2,4-dichlorophenoxy)-3-[2-imino-3-(2-piperidin-1-ylethyl)-2,3-dihydro-1H-benzimidazol-1-yl]propan-2-ol (IC50: 0.005 mM) [Trypanosoma brucei]; 1-(2-phenoxyethyl)-3-(2-piperidin-1-ylethyl)-1,3-dihydro-2H-benzimidazol-2-imine (IC50: 0.004 mM) [Trypanosoma brucei]; 1-(3,4-dichlorophenyl)-2-[2-imino-3-(2-piperidin-1-ylethyl)-2,3-dihydro-1H-benzimidazol-1-yl]ethanol (IC50: 0.004 mM) [Trypanosoma brucei]; 1-(3,4-dichlorophenyl)-2-[2-imino-3-(2-piperidin-1-ylethyl)-2,3-dihydro-1H-benzimidazol-1-yl]ethanol [Trypanosoma brucei rhodesiense]; 1-(3,4-dichlorophenyl)-2-[3-[2-(diethylamino)ethyl]-2-imino-2,3-dihydro-1H-benzimidazol-1-yl]ethanol (IC50: 0.009 mM) [Trypanosoma brucei]; 1-(3,4-dichlorophenyl)-2-[3-[2-(diethylamino)ethyl]-2-imino-2,3-dihydro-1H-benzimidazol-1-yl]ethanone (IC50: 0.01 mM) [Trypanosoma brucei]; 1-(3,4-dichlorophenyl)-2-[3-[2-(dimethylamino)ethyl]-2-imino-2,3-dihydro-1H-benzimidazol-1-yl]ethanol (IC50: 0.01 mM, 92% inhibition at 0.025 mM) [Trypanosoma brucei]; 1-(3,4-dichlorophenyl)-2-[3-[2-(dimethylamino)ethyl]-2-imino-2,3-dihydro-1H-benzimidazol-1-yl]ethanol [Trypanosoma brucei rhodesiense]; 1-(3-phenoxypropyl)-3-(2-piperidin-1-ylethyl)-1,3-dihydro-2H-benzimidazol-2-imine (IC50: 0.007 mM) [Trypanosoma brucei]; 1-(4-bromophenyl)-2-(3-butyl-2-imino-2,3-dihydro-1H-benzimidazol-1-yl)ethanol (IC50: 0.1 mM, 42% inhibition at 0.025 mM) [Trypanosoma brucei]; 1-(4-ethoxyphenyl)-2-(2-imino-3-prop-2-en-1-yl-2,3-dihydro-1H-benzimidazol-1-yl)ethanol (IC50: 0.1 mM, 6% inhibition at 0.025 mM) [Trypanosoma brucei]; 1-(5-phenoxypentyl)-3-(2-piperidin-1-ylethyl)-1,3-dihydro-2H-benzimidazol-2-imine (IC50: 0.008 mM) [Trypanosoma brucei]; 1-biphenyl-4-yl-2-[3-[2-(diethylamino)ethyl]-2-imino-2,3-dihydro-1H-benzimidazol-1-yl]ethanone (IC50: 0.025 mM) [Trypanosoma brucei]; 1-[2-imino-3-(2-morpholin-4-ylethyl)-2,3-dihydro-1H-benzimidazol-1-yl]-3-phenoxypropan-2-ol (IC50: 0.1 mM) [Trypanosoma brucei]; 1-[2-imino-3-(2-piperidin-1-ylethyl)-2,3-dihydro-1H-benzimidazol-1-yl]-3,3-dimethylbutan-2-ol (IC50: 0.1 mM, 66% inhibition at 0.025 mM) [Trypanosoma brucei]; 1-[2-imino-3-(2-piperidin-1-ylethyl)-2,3-dihydro-1H-benzimidazol-1-yl]-3-(4-methoxyphenoxy)propan-2-ol (IC50: 0.016 mM) [Trypanosoma brucei]; 1-[2-imino-3-(2-piperidin-1-ylethyl)-2,3-dihydro-1H-benzimidazol-1-yl]-3-phenoxypropan-2-ol (IC50: 0.005 mM) [Trypanosoma brucei]; 1-[2-imino-3-(morpholin-4-ylethyl)-2,3-dihydro-1H-benzimidazol-1-yl]-3-(4-methylphenoxy)propan-2-ol (IC50: 0.1 mM) [Trypanosoma brucei]; 1-[2-imino-3-(piperidin-1-ylethyl)-2,3-dihydro-1H-benzimidazol-1-yl]-3-(4-methylphenoxy)propan-2-ol (IC50: 0.009 mM) [Trypanosoma brucei]; 2,2'-(2-imino-1H-benzimidazole-1,3(2H)-diyl)bis(N,N-diethylethanamine) (IC50: 0.059 mM) [Trypanosoma brucei]; 2-(3-benzyl-2-imino-2,3-dihydro-1H-benzimidazol-1-yl)-1-(4-chlorophenyl)ethanol (IC50: 0.1 mM, 32% inhibition at 0.025 mM) [Trypanosoma brucei]; 2-[2-imino-3-(2-piperidin-1-ylethyl)-2,3-dihydro-1H-benzimidazol-1-yl]-1-(4-methoxyphenyl)ethanol (IC50: 0.024 mM, 85% inhibition at 0.025 mM) [Trypanosoma brucei]; 2-[3-[2-(diethylamino)ethyl]-2-imino-2,3-dihydro-1H-benzimidazol-1-yl]-1-(4-methoxyphenyl)ethanone (IC50: 0.007 mM, 91% inhibition at 0.025 mM) [Trypanosoma brucei]; 2-[3-[2-(diethylamino)ethyl]-2-imino-2,3-dihydro-1H-benzimidazol-1-yl]-1-(4-methylphenyl)ethanol (IC50: 0.019 mM) [Trypanosoma brucei]; 2-[3-[2-(dimethylamino)ethyl]-2-imino-2,3-dihydro-1H-benzimidazol-1-yl]-1-(4-methylphenyl)ethanol (IC50: 0.029 mM) [Trypanosoma brucei]
Inhibitors (-): 2-[3-[2-(dimethylamino)propyl]-2-imino-2,3-dihydro-1H-benzimidazol-1-yl]-1-(4-methylphenyl)ethanol (IC50: 0.035 mM) [Trypanosoma brucei]; N,N-diethyl-2-(2-imino-3-prop-2-en-1-yl-2,3-dihydro-1H-benzimidazol-1-yl)ethanamine (IC50: 0.1 mM, 31% inhibition at 0.025 mM) [Trypanosoma brucei]; N,N-diethyl-2-[2-imino-3-(2-phenoxyethyl)-2,3-dihydro-1H-benzimidazol-1-yl]ethanamine (IC50: 0.008 mM) [Trypanosoma brucei]; N-(2-phenoxyethyl)-N'-(2-piperidin-1-ylethyl)benzene-1,2-diamine (IC50: 0.1 mM) [Trypanosoma brucei]; N-[(2E)-1-(2-phenoxyethyl)-3-(2-piperidin-1-ylethyl)-1,3-dihydro-2H-benzimidazol-2-ylidene]acetamide (IC50: 0.1 mM) [Trypanosoma brucei]
Ki: 0.0019 mM for 1,1'-[ethane-1,2-diylbis(oxyethane-2,1-diyl)]bis(3-benzyl-1,3-dihydro-2H-benzimidazol-2-imine) [Trypanosoma brucei rhodesiense]; 0.0036 mM for 1-(3,4-dichlorophenyl)-2-[2-imino-3-(2-piperidin-1-ylethyl)-2,3-dihydro-1H-benzimidazol-1-yl]ethanol [Trypanosoma brucei rhodesiense]; 0.0054 mM for 1-(3,4-dichlorophenyl)-2-[3-[2-(dimethylamino)ethyl]-2-imino-2,3-dihydro-1H-benzimidazol-1-yl]ethanol [Trypanosoma brucei rhodesiense]